Organism: Arabidopsis thaliana
Source: iPTMnet
Note: the organism is that of the substrates

Substrates (phosphorylation sites) (2):
- HA2 (H[+]-ATPase 2): S931 (UniProt); PMID 17483306
- CBL2 (calcineurin B-like protein 2): S216 (UniProt); PMID 21685179

Enzyme: CIPK11
